caprylic aldehyde
Bombyx mori, Comparative Toxicogenomics Database, MeSH C031639

Effects on cell and tissue processes:
- caprylic aldehyde results in increased response to odorant, in Arthropod Antennae (PMID 10667991)
